Left side:
- Fe(3+) [iron(3+)] (inside): CHEBI:29034; formula Fe, charge 3; SMILES [Fe+3]
Right side:
- Fe(3+) [iron(3+)] (outside): CHEBI:29034; formula Fe, charge 3; SMILES [Fe+3]
Reaction SMILES (left to right): [Fe+3]>>[Fe+3]
Status: approved, transport across a membrane, chemically balanced.

Enzymes curated in Swiss-Prot (3 proteins, 3 organisms):
- Plasmodium falciparum: CRT, Chloroquine resistance transporter (Q9N623; experimental; PMID:28768767)
- Plasmodium falciparum (isolate 3D7): CRT, Chloroquine resistance transporter (Q8IBZ9; by similarity)
- Plasmodium falciparum (isolate 7G8): CRT, Chloroquine resistance transporter (W7FI62; by similarity)

These participants make up RHEA:34971: Fe(3+)(in) = Fe(3+)(out)
